Pathway figure: Cortisol synthesis and secretion pathway and network of CRH‐ACTH‐cortisol signaling in Hu sheep
Paper: The epigenetic mechanisms of adaption to the hot and humid climate in Hu sheep (Ovis aries). Hangxing Ren, et al. Physiol Rep. 2024 Dec;12(24). PMC11671241, F7
Text mining of the figure suggests these Homo sapiens genes: MC2R, MRAP, AGT, LDLR, PBX1, STAR

Caption: Cortisol synthesis and secretion pathway and network of CRH‐ACTH‐cortisol signaling in Hu sheep. The Hu sheep's differentially methylated genes (red fonts) between two stages were overrepresented in Cortisol synthesis and secretion pathway (hsa04927) in KEGG database, which contains the network of CRH‐ACTH‐cortisol signaling (nt06310) (purple lines)
